Possible Homo sapiens genes, matched automatically to the figure's text: LAP, SMAD2, SMAD7, FSTL1, SMAD3, LEFTY2, CCAT2, SMAD4, TUBD1, COL1A1

Caption: TGF-β1/Smad pathway mediated by identified ncRNAs. The TGF-β signaling pathway involves three isoforms, namely TGF-β1, TGF-β2, and TGF-β3. This discussion will focus specifically on the mechanism of TGF-β1. The precursor form of TGF-β contains a latency-associated peptide (LAP), which can be cleaved to allow binding to the mature TGF-β homodimer. This complex, along with the latent TGF-β-binding protein (LTBP), forms the latent TGF-β/LAP/LTBP complex, maintaining TGF-β in an inactive state unable to interact with TGF-βR I and TGF-βR II. Upon release of the TGF-β homodimer from the complex, it becomes active and can interact with TGF receptor II (TGFR II), leading to TGFR I activation and subsequent phosphorylation of Smad2 and Smad3. The phosphorylated forms of Smad2 and Smad3 form a complex with Smad4, translocate to the nucleus, and bind to the promoter regions of fibrotic genes, thereby inducing their transcription. Additionally, Smad7, acting as an inhibitory Smad, competitively interacts with TGFR I to inhibit the binding between TGFR I and Smad2/3, thereby suppressing the activation of the TGF-β1/Smad pathway. Furthermore, Smad7 recruits E3 ubiquitin ligase and phosphatases to facilitate the degradation and dephosphorylation of Smad2/3. Left–right determination factor 2 (LEFTY2) is a member of the TGF-β protein superfamily, which can inhibit TGF-β1/Smad3 signaling. Follistatin-like 1 (FSTL1) is an inducer of TGF-β1/Smad3 signaling through promoting the Smad3 phosphorylation. Some identified ncRNAs can also regulate the TGF-β/Smad pathway by targeting various components of this signaling cascade
Paper: Noncoding RNA-Mediated Epigenetic Regulation in Hepatic Stellate Cells of Liver Fibrosis. Ruoyu Gao, et al. Noncoding RNA. 2024 Aug;10(4). PMC11357158, F2
Pathway figure: TGFB1/Smad pathway mediated by identified ncRNAs
